MNXR193534: reaction in the MetaNetX namespace

Reaction: dTDP-beta-L-rhamnose + alpha-L-Rha-(1->3)-alpha-D-GlcNAc-PP-Und = alpha-L-Rha-(1->2)-alpha-L-Rha-(1->3)-alpha-D-GlcNAc-PP-Und + dTDP + H(+)
Mass and charge balanced.
Compounds:
- dTDP-beta-L-rhamnose (MNXM1106112; chebi:57510), C16H24N2O15P2, charge -2, SMILES CC1=CN([C@H]2C[C@H](O)[C@@H](COP(=O)([O-])OP(=O)([O-])O[C@H]3O[C@@H](C)[C@H](O)[C@@H](O)[C@H]3O)O2)C(=O)NC1=O
- alpha-L-Rha-(1->3)-alpha-D-GlcNAc-PP-Und (MNXM1132507; metacycM:CPD-23764), C69H113NO16P2, charge -2, SMILES CC(=O)N[C@H]1[C@@H](OP(=O)([O-])OP(=O)([O-])OC/C=C(/C)CC/C=C(/C)CC/C=C(/C)CC/C=C(/C)CC/C=C(/C)CC/C=C(/C)CC/C=C(/C)CC/C=C(/C)CC/C=C(\C)CC/C=C(\C)CCC=C(C)C)O[C@H](CO)[C@@H](O)[C@@H]1O[C@@H]1O[C@@H](C)[C@H](O)[C@@H](O)[C@H]1O
- alpha-L-Rha-(1->2)-alpha-L-Rha-(1->3)-alpha-D-GlcNAc-PP-Und (MNXM1132598; metacycM:CPD-23866), C75H123NO20P2, charge -2, SMILES CC(=O)N[C@H]1[C@@H](OP(=O)([O-])OP(=O)([O-])OC/C=C(/C)CC/C=C(/C)CC/C=C(/C)CC/C=C(/C)CC/C=C(/C)CC/C=C(/C)CC/C=C(/C)CC/C=C(/C)CC/C=C(\C)CC/C=C(\C)CCC=C(C)C)O[C@H](CO)[C@@H](O)[C@@H]1O[C@@H]1O[C@@H](C)[C@H](O)[C@@H](O)[C@H]1O[C@@H]1O[C@@H](C)[C@H](O)[C@@H](O)[C@H]1O
- dTDP (MNXM152; chebi:58369), C10H13N2O11P2, charge -3, SMILES CC1=CN([C@H]2C[C@H](O)[C@@H](COP(=O)([O-])OP(=O)([O-])[O-])O2)C(=O)NC1=O
- H(+) (MNXM1; mnx:PROTON), H, charge 1, SMILES [H+]
EC numbers: 2.4.1

The same reaction in each source database:
- MetaCyc RXN-21925: dTDP-beta-L-rhamnose + alpha-L-Rha-(1->3)-alpha-D-GlcNAc-PP-Und => alpha-L-Rha-(1->2)-alpha-L-Rha-(1->3)-alpha-D-GlcNAc-PP-Und + dTDP + H+
